Interleukin-20 family signaling (part 1 of 2)

Organism: Homo sapiens
Source: Reactome R-HSA-8854691; GO: cytokine-mediated signaling pathway (GO:0019221)

The interleukin 20 (IL20) subfamily comprises IL19, IL20, IL22, IL24 and IL26. They are members of the larger IL10 family, but have been grouped together based on their usage of common receptor subunits and similarities in their target cell profiles and biological functions. Members of the IL20 subfamily facilitate the communication between leukocytes and epithelial cells, thereby enhancing innate defence mechanisms and tissue repair processes at epithelial surfaces. Much of the understanding of this group of cytokines is based on IL22, which is the most studied member (Rutz et al. 2014, Akdis M et al. 2016, Longsdon et al. 2012).
References, PMID: 27577879, 25421700, 22802649

Parent pathway: Signaling by Interleukins

Steps, following the curated links (steps without a link are placed after those that make their inputs), 56 in all:

Step 1. JAK1 binds IL20RA
Inputs: IL20RA [plasma membrane] + JAK1 [cytosol]
Outputs: IL20RA:JAK1 [plasma membrane]
Tyrosine protein kinase JAK1 (JAK1) binds Interleukin-20 receptor subunit alpha (IL20RA). JAK1 coimmunoprecipitates with several class II receptor complexes including Interferon gamma receptor 1 (IFNGR1), Interferon alpha/beta receptor 2 (IFNAR2), Interferon lambda receptor 1 (IFNLR1), Interleukin-10 receptor subunit alpha (IL10RA), Interleukin-22 receptor subunit alpha 1 (IL22RA1) and Interleukin-20 receptor subunit alpha (IL20RA), leading to the suggestion that Class II receptors may have a common sequence motif for JAK recognition (Ferrao et al. 2016). This is a black box event because JAK1 binding to IL20RA is inferred from binding to related receptors and subsequent JAK/STAT signaling events (Ferrao et al 2016, Hann et al. 2006, Murakami et al. 1991).
Where:
  IL20RA:JAK1 = complex of IL20RA, JAK1
References, PMID: 16750817, 1662392, 27133025
Next: step 19, step 2

Step 2. IL20RA binds IL20RB
Inputs: IL20RB + IL20RA:JAK1
Outputs: IL20RA:JAK1:IL20RB
Location: plasma membrane
Interleukin-20 receptor A (IL20RA) binds to Interleukin-20 receptor B (IL20RB) (Blumberg et al. 2001, Parrish-Novak et al. 2002, Logsdon et al. 2012, Rutz et al. 2014, Dumoutier et al. 2001).
This is a black box event because it is not clear whether the dimeric receptor can form in the absence of ligand.
Where:
  IL20RA:JAK1:IL20RB = complex of IL20RB, IL20RA:JAK1
References, PMID: 11163236, 12351624, 25421700, 11564763, 22802649
Next: step 14, step 9, step 3

Step 3. IL20 binds IL20RA:JAK1:IL20RB
Inputs: IL20RA:JAK1:IL20RB [plasma membrane] + IL20 [extracellular region]
Outputs: IL20:IL20RA:JAK1:IL20RB [plasma membrane]
Interleukin-20 (IL20) binds a heterodimeric receptor complex that consists of Interleukin-20 receptor subunit alpha (IL20RA), which is associated with Tyrosine-protein kinase JAK1 (JAK1) and Interleukin-20 receptor subunit beta (IL20RB) (Blumberg et al. 2001, Parrish-Novak et al. 2002, Logsdon et al. 2012, Rutz et al. 2014). Interleukin-20 receptor A (IL20RA) and Interleukin-20 receptor B (IL20RB) form a receptor complex for Interleukin-20 (IL20), Interleukin-19 (IL19) and Interleukin-24 (IL24) (Blumberg et al. 2001, Parrish-Novak et al. 2002, Logsdon et al. 2012, Rutz et al. 2014). IL20 can also bind a receptor complex that consists of Interleukin-22 receptor subunit alpha-1 (IL22RA1) and IL20RB (Kolumam et al. 2017). As it is not clear whether the dimeric receptor can form in the absence of ligand, formation of the receptor dimer is represented here as an uncertain black box event.
Where:
  IL20:IL20RA:JAK1:IL20RB = complex of IL20RA:JAK1:IL20RB, IL20
References, PMID: 28125663, 11163236, 12351624, 25421700, 22802649
Next: step 4

Step 4. IL20:IL20RA:JAK1:IL20RB binds JAK2,JAK3
Inputs: IL20:IL20RA:JAK1:IL20RB [plasma membrane] + JAK2, JAK3 [cytosol]
Outputs: IL20:IL20RA:JAK1:IL20RB:JAK2,JAK3 [plasma membrane]
Tyrosine-protein kinase JAK2 (JAK2) or Tyrosine-protein kinase JAK3 (JAK3) are believed to bind the complex formed by Interleukin-20 (IL20), Interleukin-20 Receptor subunit alpha (IL20RA), which is associated with Tyrosine-protein kinase JAK1 (JAK1) and Interleukin-20 receptor subunit beta (IL20RB). JAK2 was phosphorylated in response to IL20 in porcine aorta endothelial cells (Tritsaris et al. 2007). JAK2 and JAK3 were phosphorylated after IL20 stimulation of human 253J bladder cancer cells (Lee et al. 2012).
This is a black box event since it is unclear whether JAK2/3 are constitutively associated or bind to the receptor after IL20 stimulation.
Where:
  JAK2, JAK3 = any of JAK2, JAK3
  IL20:IL20RA:JAK1:IL20RB:JAK2,JAK3 = complex of IL20:IL20RA:JAK1:IL20RB, JAK2, JAK3
References, PMID: 22962576, 17878297
Next: step 5

Step 5. JAK2, JAK3 are phsophorylated after IL20 stimulus
Inputs: IL20:IL20RA:JAK1:IL20RB:JAK2,JAK3 [plasma membrane] + 2 ATP [cytosol]
Outputs: 2 ADP [cytosol] + IL20:IL20RA:JAK1:IL20RB:p-Y1007,Y1008-JAK2,p-JAK3 [plasma membrane]
Catalysed by: IL20:IL20RA:JAK1:IL20RB:JAK2,JAK3 [plasma membrane], transmembrane receptor protein tyrosine kinase activity (EC 2.7.10.1)
Tyrosine-protein kinase JAK2 (JAK2) or Tyrosine-protein kinase JAK3 (JAK3) are phosphorylated after the binding of Interleukin-20 (IL20) to a heterodimeric receptor complex formed by Interleukin-20 receptor subunit alpha (IL20RA) associated with Tyrosine-protein kinase JAK1 (JAK1) and Interleukin-20 receptor subunit beta (IL20RB).
JAK2 is phosphorylated at Tyr-1007/1008 (Tritsaris et al. 2007). JAK3 is also phosphorylated (Lee et al. 2012).
This is a black box event because it is unclear whether JAK2 and JAK3 are phosphorylated simultaneously or sequentially during IL20 stimulation.
Where:
  IL20:IL20RA:JAK1:IL20RB:p-Y1007,Y1008-JAK2,p-JAK3 = complex of IL20:IL20RA:JAK1:IL20RB, p-Y1007,Y1008-JAK2,p-JAK3
  p-Y1007,Y1008-JAK2,p-JAK3 = any of Activated JAK2, p-JAK3
  Activated JAK2: with O4'-phospho-L-tyrosine at 1007, O4'-phospho-L-tyrosine at 1008
  p-JAK3: with phosphorylated residue
References, PMID: 22962576, 17878297
Next: step 6

Step 6. IL20:IL20RA:JAK1:IL20RB:p‑JAK2,p‑JAK3 binds STAT3
Inputs: STAT3 [cytosol] + IL20:IL20RA:JAK1:IL20RB:p-Y1007,Y1008-JAK2,p-JAK3 [plasma membrane]
Outputs: IL20:IL20RA:JAK1:IL20RB:p-Y1007,Y1008-JAK2,p-JAK3:STAT3 [plasma membrane]
Signal transducer and activator of transcription 3 (STAT3)and STAT5 are believed to bind the receptor complex following the phosphorylation of JAK2 and JAK3 within the IL20:IL20RA receptor complex, because Interleukin-20 (IL20) stimulation leads to STAT3 nuclear translocation (Blumberg et al. 2001, Parrish-Novak et a. 2002)). Phosphorylation of STAT5 at Tyr-694 has been observed in response to IL20 but it is not clear which IL20 receptor was involved (Tritsaris et al. 2007). This is a black box event because there is no direct evidence of STAT3 or STAT5 binding, which is inferred to be a prerequisite for STAT phosphorylation in response to IL20.
Where:
  IL20:IL20RA:JAK1:IL20RB:p-Y1007,Y1008-JAK2,p-JAK3:STAT3 = complex of STAT3, IL20:IL20RA:JAK1:IL20RB:p-Y1007,Y1008-JAK2,p-JAK3
References, PMID: 11163236, 12351624, 17878297
Next: step 7

Step 7. IL20:IL20RA:JAK1:IL20RB:p-JAK3,p-JAK2:STAT3 phosphorylates STAT3
Inputs: IL20:IL20RA:JAK1:IL20RB:p-Y1007,Y1008-JAK2,p-JAK3:STAT3 [plasma membrane] + ATP [cytosol]
Outputs: ADP [cytosol] + IL20:IL20RA:JAK1:IL20RB:p-Y1007,Y1008-JAK2,p-JAK3:p-STAT3 [plasma membrane]
Catalysed by: IL20:IL20RA:JAK1:IL20RB:p-Y1007,Y1008-JAK2,p-JAK3:STAT3 [plasma membrane], transmembrane receptor protein tyrosine kinase activity (EC 2.7.10.1)
Signal transducer and activator of transcription 5A and 5B (STAT5A, STAT5B) is phosphorylated after binding the Interleukin-20 (IL20) receptor complex, which consist of IL20, Interleukin-20 receptor subunit alpha (IL20RA), phosphorylated Tyrosine-protein kinase JAK1 (JAK1), Interleukin-20 receptor subunit beta (IL20RB), phosphorylated Tyrosine-protein kinase JAK2 (JAK2), Tyrosine-protein kinase JAK3 (JAK3) and STAT5. After IL20 stimulation STAT5 is phosphorylated at Tyr-694 (Tritsaris et al. 2007). It is not clear which kinase subunit of the receptor complex is responsible for STAT5 phosphorylation.
Where:
  IL20:IL20RA:JAK1:IL20RB:p-Y1007,Y1008-JAK2,p-JAK3:p-STAT3 = complex of p-STAT3, IL20:IL20RA:JAK1:IL20RB:p-Y1007,Y1008-JAK2,p-JAK3
  p-STAT3: with phosphorylated residue
References, PMID: 17878297
Next: step 8

Step 8. p-STAT3 dissociates from IL20:IL20RA:JAK1:IL20RB:p-Y1007,Y1008-JAK2,p-JAK3
Inputs: IL20:IL20RA:JAK1:IL20RB:p-Y1007,Y1008-JAK2,p-JAK3:p-STAT3 [plasma membrane]
Outputs: p-STAT3 [cytosol] + IL20:IL20RA:JAK1:IL20RB:p-Y1007,Y1008-JAK2,p-JAK3 [plasma membrane]
Phosphorylated Signal transducer and activator of transcription 5A or 5B (STAT5) dissociates from the Interleukin-20 (IL20) receptor complex (Tristaris et al. 2007). This is a black box event because dissociation is inferred from the signalling events of other Interleukins where phosphorylated STATs translocate to the nucleus, as with Interleukin-3 (Hirose et al. 2014).
References, PMID: 24367002, 17878297
Next: step 53

Step 9. IL20RA:IL20RB binds IL24
Inputs: IL20RA:JAK1:IL20RB [plasma membrane] + IL24 [extracellular region]
Outputs: IL24:IL20RA:JAK1:IL20RB [plasma membrane]
Interleukin-24 (IL24) binds a receptor complex containing Interleukin-20 Receptor subunit alpha (IL20RA) associated with Tyrosine-protein kinase JAK1 (JAK1) (Andoh et al. 2009, Logsdon et al. 2012) and Interleukin-20 receptor subunit beta (IL20RB) (Parrish Novak et al.1998). Furthermore IL24 can also bind Interleukin-22 receptor subunit alpha-1 (IL22RA1) and IL20RB (Wang et al. 2002) to form a ligand receptor complex.
As it is not clear whether the receptor complex can form in the absence of ligand, formation of the receptor dimer is represented here as an uncertain event.
Where:
  IL24:IL20RA:JAK1:IL20RB = complex of IL20RA:JAK1:IL20RB, IL24
References, PMID: 12351624, 11706020, 19535621, 22802649
Next: step 10

Step 10. JAK1 in IL24:IL20RA:JAK1:IL20RB is phosphorylated
Inputs: IL24:IL20RA:JAK1:IL20RB [plasma membrane] + ATP [cytosol]
Outputs: ADP [cytosol] + IL24:IL20RA:p-Y1034,Y1035-JAK1:IL20RB [plasma membrane]
Catalysed by: IL24:IL20RA:JAK1:IL20RB [plasma membrane], transmembrane receptor protein tyrosine kinase activity (EC 2.7.10.1)
Tyrosine-protein kinase JAK1 (JAK1) is phosphorylated after Interleukin-24 (IL24) ligand interaction with its receptor. There are two IL24 receptors. One consists of Interleukin-20 receptor subunit alpha (IL20RA), Tyrosine-protein kinase JAK1 (JAK1) and Interleukin-20 receptor subunit beta (IL20RB), the other uses nterleukin-22 receptor subunit alpha-1 (IL22RA1) instead of IL20RA (Dumoutier et al. 2001, Wang et al. 2002). IL24 can stimulate JAK1 phosphorylation in human colonic subepithelial myofibroblasts, where the components of both forms of the IL24 receptor are expresed (Andoh et al. 2009). It has been demonstrated that both forms of the IL24 receptor can activate STAT3 (Dumoutier et al. 2001, Wang et al. 2002). Based on the consensus understanding of JAK/STAT signaling, STAT3 activation is very likely to be preceded by JAK1 phosphorylation and it is therefore likely that JAK1 is phosphorylated in both forms of the IL24 receptor.
This is a black box event because it has not been established that both forms of the IL24 receptor are involved in JAK1 phosphorylation.
Where:
  IL24:IL20RA:p-Y1034,Y1035-JAK1:IL20RB = complex of Interleukin-20 receptor, IL24
  Interleukin-20 receptor = complex of IL20RB, IL20RA:p-Y1034,Y1035-JAK1
  IL20RA:p-Y1034,Y1035-JAK1 = complex of IL20RA, p-Y1034,Y1035-JAK1
  p-Y1034,Y1035-JAK1: with O4'-phospho-L-tyrosine at 1034, O4'-phospho-L-tyrosine at 1035
References, PMID: 15667561, 19535621, 11706020, 11564763
Next: step 11

Step 11. IL24:p-IL20RA:p-JAK1:IL20RB binds STAT1,STAT3
Inputs: STAT1, STAT3 [cytosol] + IL24:IL20RA:p-Y1034,Y1035-JAK1:IL20RB [plasma membrane]
Outputs: IL24:IL20RA:p-JAK1:IL20RB:STAT1,STAT3 [plasma membrane]
Signal transducer and activator of transcription 1 alpha/beta (STAT1) and Signal transducer and activator of transcription 3 (STAT3) are believed to bind the Interleukin-24 (IL24) receptor complex (Wang et al. 2002, Andoh et al. 2009, Parrish-Novak et al. 1998, Li et al. 2013). This is a black box event because STAT3 binding is inferred from other interleukin receptor ligand interactions where STAT3 activation is followed by a transient interaction with the receptor complex e.g.Interleukin-10 receptor (Weber-Nordt et al. 1996).
Where:
  STAT1, STAT3 = any of STAT3, STAT1
  IL24:IL20RA:p-JAK1:IL20RB:STAT1,STAT3 = complex of STAT1, STAT3, IL24:IL20RA:p-Y1034,Y1035-JAK1:IL20RB
References, PMID: 8910398, 12351624, 19535621, 11706020, 18941194, 23468528
Next: step 12

Step 12. STAT3 is phosphorylated in IL24:IL24 receptor complex
Inputs: IL24:IL20RA:p-JAK1:IL20RB:STAT1,STAT3 [plasma membrane] + 2 ATP [cytosol]
Outputs: IL24:IL20RA:p-Y1022,Y1023-JAK1:IL20RB:p-STAT1,p-STAT3 [plasma membrane] + 2 ADP [cytosol]
Catalysed by: IL24:IL20RA:p-JAK1:IL20RB:STAT1,STAT3 [plasma membrane], transmembrane receptor protein tyrosine kinase activity (EC 2.7.10.1)
Signal transducer and activator of transcription 1 alpha/beta (STAT1) and Signal transducer and activator of transcription 3 (STAT3) are believed to be phosphorylated after binding the Interleukin-24 (IL24) receptor complex (Parrish Novak et al. 1998, Andoh et al. 2009, Wang et al. 2002). This complex consists of IL24 ligand, phosphorylated Interleukin-20 receptor subunit alpha (IL20RA), phosphorylated Tyrosine-protein kinase JAK1 (JAK1), Interleukin-20 receptor subunit beta (IL20RB) and STAT1 or STAT3 .
This is a black box event because STAT binding is inferred to precede STAT phosphorylation.
Where:
  IL24:IL20RA:p-Y1022,Y1023-JAK1:IL20RB:p-STAT1,p-STAT3 = complex of p-STAT1, p-STAT3, IL24:IL20RA:p-Y1034,Y1035-JAK1:IL20RB
  p-STAT1, p-STAT3 = any of p-STAT1, p-STAT3
  p-STAT1: with phosphorylated residue
References, PMID: 12351624, 19535621, 11706020, 18941194
Next: step 13

Step 13. p-STAT3 dissociates from IL24:IL24 receptor complex
Inputs: IL24:IL20RA:p-Y1022,Y1023-JAK1:IL20RB:p-STAT1,p-STAT3 [plasma membrane]
Outputs: p-STAT1, p-STAT3 [cytosol] + IL24:IL20RA:p-Y1034,Y1035-JAK1:IL20RB [plasma membrane]
Phosphorylated Signal transducer and activator of transcription 3 (STAT3) and Signal transducer and activator of transcription 1 alpha/beta (STAT1) dissociate from the Interleukin-24 (IL24) receptor complex (Wang et al. 2002). This complex is formed by IL24 ligand, phosphorylated Interleukin-20 receptor subunit alpha (IL20RA), phosphorylated Tyrosine-protein kinase JAK1 (JAK1) and Interleukin-20 receptor subunit beta (IL20RB) (Parrish-Novak et al. 2007). This is a black box event because dissociation is inferred to occur to allow STAT dimerization and translocation to the nucleus, as is the case for STAT3 activation by the Interleukin-10 receptor (Niemand et al. 2003).
References, PMID: 12626585, 12351624, 11706020
Next: step 53, step 45

Step 14. IL20RA:IL20RB binds IL19
Inputs: IL20RA:JAK1:IL20RB [plasma membrane] + IL19 [extracellular region]
Outputs: IL19:IL20RA:JAK1:IL20RB [plasma membrane]
Interleukin-19 (IL19) binds a heterodimeric receptor complex that consists of Interleukin-20 Receptor subunit alpha (IL20RA) associated with Tyrosine-protein kinase JAK1 (JAK1) and Interleukin-20 receptor subunit beta (IL20RB).
Interleukin-20 receptor A (IL20RA) and Interleukin-20 receptor B (IL20RB) form a receptor complex for Interleukin-19 (IL19) (and Interleukin-20 (IL20) and Interleukin-24 (IL24)) (Gallagher et al. 2000, Blumberg et al. 2001, Parrish-Novak et al. 2002, Logsdon et al. 2012, Rutz et al. 2014, Pletnev et al. 2003).
This is a black box event because it is not clear whether the dimeric receptor can form in the absence of ligand.
Where:
  IL19:IL20RA:JAK1:IL20RB = complex of IL20RA:JAK1:IL20RB, IL19
References, PMID: 11163236, 12351624, 11196675, 25421700, 22802649, 14580208
Next: step 15
Leads on, in another pathway, to: ERK1/ERK2 pathway

Step 15. IL19:IL20RA:JAK1:IL20RB phosphorylates JAK1
Inputs: IL19:IL20RA:JAK1:IL20RB [plasma membrane] + ATP [cytosol]
Outputs: ADP [cytosol] + IL19:IL20RA:p-JAK1:IL20RB [plasma membrane]
Catalysed by: IL19:IL20RA:JAK1:IL20RB [plasma membrane], transmembrane receptor protein tyrosine kinase activity (EC 2.7.10.1)
Tyrosine-protein kinase JAK1 (JAK1) is believed to be phosphorylated after Interleukin-19 (IL19)/IL19 receptor interaction. The IL19 receptor complex is identical to one of the two Interleukin-24 (IL24) receptors ((Dumoutier et al. 2001, Wang et al. 2002). IL24 can stimulate JAK1 phosphorylation in human colonic subepithelial myofibroblasts, where the components of both forms of the IL24 receptor are expresed (Andoh et al. 2009). Although it was not established that both forms of the IL24 receptor were involved in JAK1 phosphorylation, it has been demonstrated that the IL19 receptor when stimulated with IL19 and both forms of the IL24 receptor when stimulated with IL24 can activate STAT3 (Dumoutier et al. 2001, Wang et al. 2002). Based on the consensus understanding of JAK/STAT signaling, STAT3 activation is very likely to be preceded by JAK1 phosphorylation and it is therefore likely that both forms of the IL24 receptor, including the form that is also a receptor for IL19, lead to JAK1 phosphorylation. This reaction is a black box event because there is no experimental data confirming JAK1 phosphorylation in response to IL19.
Where:
  IL19:IL20RA:p-JAK1:IL20RB = complex of IL20RB, IL19, IL20RA:p-JAK1
  IL20RA:p-JAK1 = complex of p-JAK1 {phosphorylated residue}, IL20RA
References, PMID: 19535621, 11706020, 11564763
Next: step 16

Step 16. IL19:IL20RA:p‑JAK1:IL20RB binds STAT3
Inputs: STAT3 [cytosol] + IL19:IL20RA:p-JAK1:IL20RB [plasma membrane]
Outputs: IL19:IL20RA:p-JAK1:IL20RB:STAT3 [plasma membrane]
Signal transducer and activator of transcription 3 (STAT3) is believed to bind the Interleukin-19 (IL19) /Interleukin-19 receptor complex. IL19 stimulates transient STAT3 phosphorylation and translocation from the cytoplasm to the nucleus (Dumoutier et al. 2001, Tian et al. 2008, Jain et al.2011). STAT3 binding is inferred to be a prerequisite for its phosphorylation from the signaling mechanism of the related interleukin-10 receptor, which is able to bind and phosphorylate STAT3 (Riley et al. 1999). The IL19 receptor complex consists of Interleukin-20 Receptor A (IL20RA) associated with Tyrosine-protein kinase JAK1 (JAK1) and Interleukin-20 receptor B (IL20RB). This is a black box event because binding of STAT3 after IL19 stimulus has not been demonstrated.
Where:
  IL19:IL20RA:p-JAK1:IL20RB:STAT3 = complex of STAT3, IL19:IL20RA:p-JAK1:IL20RB
References, PMID: 10347215, 18669613, 11564763, 20966397
Next: step 17

Step 17. IL19:IL20RA:p-JAK1:IL20RB:STAT3 phosphorylates STAT3
Inputs: IL19:IL20RA:p-JAK1:IL20RB:STAT3 [plasma membrane] + ATP [cytosol]
Outputs: IL19:IL20RA:p-JAK1:IL20RB:p-Y705-STAT3 [plasma membrane] + ADP [cytosol]
Catalysed by: IL19:IL20RA:p-JAK1:IL20RB:STAT3 [plasma membrane], transmembrane receptor protein tyrosine kinase activity (EC 2.7.10.1)
Signal transducer and activator of transcription 3 (STAT3) is phosphorylated after Interleukin-19 (IL19) binds its receptor complex (Dumoutier et al. 2001, Tian et al. 2008, Jain et al.2011). The receptor complex consists of IL19, Interleukin-20 receptor subunit alpha (IL20RA), phosphorylated Tyrosine-protein kinase JAK1 (JAK1), Interleukin-20 receptor beta (IL20RB) and STAT3.
Where:
  IL19:IL20RA:p-JAK1:IL20RB:p-Y705-STAT3 = complex of p-Y705-STAT3(1-770), IL19:IL20RA:p-JAK1:IL20RB
  p-Y705-STAT3(1-770): with O4'-phospho-L-tyrosine at 705
References, PMID: 18669613, 11564763, 20966397
Next: step 18

Step 18. p‑Y705-STAT3 dissociates from IL19:IL20RA:p-JAK1:IL20RB
Inputs: IL19:IL20RA:p-JAK1:IL20RB:p-Y705-STAT3 [plasma membrane]
Outputs: p-Y705-STAT3(1-770) [cytosol] + IL19:IL20RA:p-JAK1:IL20RB [plasma membrane]
Signal transducer and activator of transcription 3 (STAT3) is believed to dissociate from the Interleukin-19 (IL19) receptor complex after phosphorylation. The Interleukin-19 receptor complex is formed by Interleukin-20 receptor A (IL20RA) associated with Tyrosine-protein kinase JAK1 (JAK1) and Interleukin-20 receptor B (IL20RB). This is a black box event because dissociation of STAT3 from the IL19 receptor is inferred from IL-19 induced changed in STA3 regulated gene expression (Tian et al. 2008).
References, PMID: 18669613
Next: step 31

Step 19. IL26 binds IL20RA:JAK1
Inputs: IL26 [extracellular region] + IL20RA:JAK1 [plasma membrane]
Outputs: IL26:IL20RA:JAK1 [plasma membrane]
Interleukin 26 is believed to bind to its receptor complex which is formed by Interleukin 20 receptor subunit alpha and JAK1 (Yoon et al. 2006, Yoon et al. 2010, Sheikh et al. 2004). This is a black box event because constitutive pre association of JAK1 with IL20RA is inferred from the observation that IL20RA belongs to the cytokine receptor type II family, which has a common domain necessary for binding of JAK1 and release signaling (Ferrao et al. 2016, Hor et al. 2004).
Where:
  IL26:IL20RA:JAK1 = complex of IL26, IL20RA:JAK1
References, PMID: 20462497, 15178681, 16982608, 14764663, 27133025
Next: step 33

Step 20. IL22RA1 binds JAK1
Inputs: IL22RA1 [plasma membrane] + JAK1 [cytosol]
Outputs: IL22RA1:JAK1 [plasma membrane]
Tyrosine protein kinase JAK1 (JAK1) binds to Interleukin-22 receptor subunit alpha 1 (IL22RA1). IL22RA1 was identified as one of several interleukin receptors able to bind JAK1 in coimmunoprecipitation experiments (Ferrao et al. 2016).
Where:
  IL22RA1:JAK1 = complex of IL22RA1, JAK1
References, PMID: 27133025
Next: step 22

Step 21. IL22RA2 binds IL22
Inputs: IL22 + IL22RA2
Outputs: IL22RA2:IL22
Location: extracellular region
Interleukin-22 receptor subunit alpha-2 (IL22RA2), also known as Interleukin-22 binding protein (IL22BP), is a soluble receptor that binds Interleukin-22 (IL22) within the extracellular region, preventing IL22 from binding to the functional membrane-associated IL22 receptor (Xu et al. 2001, De Moura et al. 2009, Dumoutier et al. 2001, Kotenko et al. 2001). This may play a regulatory role in inflammation.
Where:
  IL22RA2:IL22 = complex of IL22, IL22RA2
References, PMID: 11481447, 11390453, 19285080, 11390454
Next: step 22

Step 22. IL22RA1 binds IL22
Inputs: IL22RA1:JAK1 [plasma membrane] + IL22 [extracellular region]
Outputs: IL22:IL22RA1:JAK1 [plasma membrane]
Inhibited by: IL22RA2:IL22 [extracellular region] (active unit: IL22RA2)
Temporal models suggest that the first event in IL22 receptor formation is binding of Interleukin-22 (IL22) to IL22RA1), which pre associates with JAK1 (Li et al. 2004, Jones et al. 2008, Xie et al. 2000, Xu et al. 2001).
The Interleukin-22 receptor consists of IL22RA1 and Interleukin-10 receptor subunit beta (IL10RB), which is also a component of the receptors for Interleukin-10 (IL10), Interleukin-22 (IL22), Interleukin-26 (IL26), Interleukin-28 (IL28), and Interferon lambda-1 (IFNL1).
Where:
  IL22:IL22RA1:JAK1 = complex of IL22RA1:JAK1, IL22
References, PMID: 11481447, 10875937, 15120653, 18599299
Next: step 24

Step 23. IL10RB binds TYK2
Inputs: TYK2 [cytosol] + IL10RB [plasma membrane]
Outputs: IL10RB:TYK2 [plasma membrane]
Interleukin-10 receptor subunit beta (IL10RB, IL10R2) binds non-receptor tyrosine-protein kinase TYK2 (TYK2). Interleukin-10 receptor subunit alpha (IL10RA, IL10R1) and IL10RB extracellular domains bind Interleukin-10 (IL10), their intracellular domains are constitutively associated with Tyrosine-protein kinase JAK1 (JAK1) and TYK2 kinases, respectively (Finbloom & Winestock 1995, Ho et al. 1995).
The function of the IL10RB Intracellular domain is to provide a docking site for TYK2, which provides a generic activation signal that can be used to activate signaling pathways associated with the four different Receptor 1 chains, Interleukin-20 receptor subunit alpha (IL20RA), Interleukin-22 receptor subunit alpha-1 (IL22RA1), Interferon lambda receptor 1 (IFNLR1) and Interleukin-10 receptor subunit alpha (IL10RA).
Where:
  IL10RB:TYK2 = complex of TYK2, IL10RB
References, PMID: 25004819, 7543512, 14764663, 7544437
Next: step 47, step 39, step 24, step 33

Step 24. IL22RA1:IL22 binds IL10RB
Inputs: IL22:IL22RA1:JAK1 + IL10RB:TYK2
Outputs: IL22:IL22RA1:JAK1:IL10RB:TYK2
Location: plasma membrane
Temporal models suggest that binding of Interleukin‑22 (IL22) to Interleukin‑22 receptor subunit alpha 1 (IL22RA1) creates a surface that is bound by the extracellular region of Interleukin‑10 receptor beta chain (IL10RB) (Li et al. 2004, Bleicher et al. 2008).
Where:
  IL22:IL22RA1:JAK1:IL10RB:TYK2 = complex of IL22:IL22RA1:JAK1, IL10RB:TYK2
References, PMID: 15120653, 18675809
Next: step 25

Step 25. IL22:IL22RA1:JAK1:IL10RB:TYK2 phosphorylates JAK1,TYK2
Inputs: IL22:IL22RA1:JAK1:IL10RB:TYK2 [plasma membrane] + 2 ATP [cytosol]
Outputs: 2 ADP [cytosol] + IL22:IL22RA1:p-JAK1:IL10RB:p-TYK2 [plasma membrane]
Catalysed by: IL22:IL22RA1:JAK1:IL10RB:TYK2 [plasma membrane], transmembrane receptor protein tyrosine kinase activity (EC 2.7.10.1)
Inferred from rat, mouse, human :Tyrosine protein kinase JAK1 (JAK1) and Non-receptor tyrosine-protein kinase TYK2 (TYK2) are believed to be phosphorylated after Interleukin-22 interacts with its receptor. The receptor is a complex formed by Interleukin-22 receptor subunit alpha-1 (IL22RA1), JAK1, Interleukin-10 receptor subunit beta (IL10RB) and TYK2 (Lejeune et al. 2002, Sabat et al. 2014).
This is a black-box event because the JAK1/TYK2 coordinates phosphorylated after IL22 stimulus are unknown.
Where:
  IL22:IL22RA1:p-JAK1:IL10RB:p-TYK2 = complex of IL10RB:p-TYK2, IL22, IL22RA1:p-JAK1
  IL10RB:p-TYK2 = complex of IL10RB, p-TYK2 {phosphorylated residue}
  IL22RA1:p-JAK1 = complex of p-JAK1 {phosphorylated residue}, IL22RA1
References, PMID: 12087100, 24378801
Next: step 26

Step 26. IL22:IL22RA1:p-JAK1:IL10RB:p-TYK2 phosphorylates IL22RA
Inputs: IL22:IL22RA1:p-JAK1:IL10RB:p-TYK2 [plasma membrane] + 2 ATP [cytosol]
Outputs: 2 ADP [cytosol] + IL22:p-Y251,p-Y301-IL22RA1:p-JAK1:IL10RB:p-TYK2 [plasma membrane]
Catalysed by: IL22:IL22RA1:p-JAK1:IL10RB:p-TYK2 [plasma membrane], transmembrane receptor protein tyrosine kinase activity (EC 2.7.10.1)
Interleukin-22 receptor subunit alpha-1 (IL22RA1) is phosphorylated within the receptor complex, which consists of Interleukin-22 (IL22), IL22RA1 associated with phosphorylated Tyrosine protein kinase JAK1 (JAK1) and Interleukin-10 receptor subunit beta (IL10RB) associated with phosphorylated non-receptor tyrosine-protein kinase TYK2 (TYK2). IL22 stimulated IL22RA1 tyrosine phosphorylation and recruitment of Tyrosine protein phosphatase non receptor type 11 (PTPN11, SHP2). PTPN11 binding was abolished by mutation of Tyrosines-251 and 301 (Meng et al. 2010).
This is a black-box event because it is not clear which kinase is responsible for IL22RA1 phosphorylation.
Where:
  IL22:p-Y251,p-Y301-IL22RA1:p-JAK1:IL10RB:p-TYK2 = complex of IL10RB:p-TYK2, IL22, p-Y-251,p-Y301-IL22RA1:p-JAK1
  p-Y-251,p-Y301-IL22RA1:p-JAK1 = complex of p-JAK1 {phosphorylated residue}, p-Y-251,p-Y301-IL22RA1
  p-Y-251,p-Y301-IL22RA1: with O4'-phospho-L-tyrosine at 251, O4'-phospho-L-tyrosine at 301
References, PMID: 20671117
Next: step 27

Step 27. PTPN11 binds to IL22 receptor complex
Inputs: IL22:p-Y251,p-Y301-IL22RA1:p-JAK1:IL10RB:p-TYK2 [plasma membrane] + PTPN11 [cytosol]
Outputs: IL22:p-Y251,p-Y301-IL22RA1:p-JAK1:PTPN11:IL10RB:p-TYK2 [plasma membrane]
Tyrosine-protein phosphatase non-receptor type 11 (PTPN11, SHP2) binds the Interleukin-22 (IL22) receptor complex. Tyrosines 251 and 301 of IL22RA1 are required for PTPN11 binding (Meng et al. 2010).
Where:
  IL22:p-Y251,p-Y301-IL22RA1:p-JAK1:PTPN11:IL10RB:p-TYK2 = complex of IL22:p-Y251,p-Y301-IL22RA1:p-JAK1:IL10RB:p-TYK2, PTPN11
References, PMID: 20671117
Next: step 28

Step 28. STAT3 binds IL22 activated receptor complex
Inputs: STAT3 [cytosol] + IL22:p-Y251,p-Y301-IL22RA1:p-JAK1:PTPN11:IL10RB:p-TYK2 [plasma membrane]
Outputs: IL22:p-Y251,p-Y301-IL22RA1:p-JAK1:PTPN11:IL10RB:p-TYK2:STAT3 [plasma membrane]
Signal transducer and activator of transcription 3 (STAT3) is believed to bind the Interleukin-22 (IL22) receptor complex, which consists of IL22, phosphorylated Interleukin-22 receptor subunit alpha-1 (IL22RA1), phosphorylated Tyrosine-protein kinase JAK1 (JAK1), Interleukin-10 receptor subunit beta (IL10RB), phosphorylated Non-receptor tyrosine-protein kinase TYK2 (TYK2) and Tyrosine-protein phosphatase non-receptor type 11 (PTPN11 or SHP2) (Meng et al. 2010, Sestito et al. 2011). STAT3 has been reported to pre-associate with IL22RA in the absence of phosphorylated receptor tyrosines (Dumoutier et al. 2009).
This is a black box event because STAT3 binding is represented here as a post-receptor phosphorylation event, inferred from the consensus on interleukin receptor JAK-STAT signaling (Li et al. 2008, Santos et al. 2011).
Where:
  IL22:p-Y251,p-Y301-IL22RA1:p-JAK1:PTPN11:IL10RB:p-TYK2:STAT3 = complex of STAT3, IL22:p-Y251,p-Y301-IL22RA1:p-JAK1:PTPN11:IL10RB:p-TYK2
References, PMID: 20671117, 19632985, 18848449, 19061983, 21098725
Next: step 29

Step 29. STAT3 is phosphorylated by the IL22 activated receptor complex
Inputs: IL22:p-Y251,p-Y301-IL22RA1:p-JAK1:PTPN11:IL10RB:p-TYK2:STAT3 [plasma membrane] + ATP [cytosol]
Outputs: ADP [cytosol] + IL22:p-Y251,p-Y301-IL22RA1:p-JAK1:PTPN11:IL10RB:p-TYK2:p-Y705-STAT3 [plasma membrane]
Catalysed by: IL22:p-Y251,p-Y301-IL22RA1:p-JAK1:PTPN11:IL10RB:p-TYK2:STAT3 [plasma membrane], transmembrane receptor protein tyrosine kinase activity (EC 2.7.10.1)
Signal transducer and activator of transcription 3 (STAT3) is phosphorylated by the Interleukin-22 (IL22) receptor complex (Lejeune et al. 2002, Dumoutier et al. 2009, Lindemanns et al. 2015), which consists of IL22, phosphorylated Interleukin-22 receptor subunit alpha-1 (IL22RA1), phosphorylated Tyrosine-protein kinase JAK1 (JAK1), Interleukin-10 receptor subunit beta (IL10RB), phosphorylated Non-receptor tyrosine-protein kinase TYK2 (TYK2) and STAT3 (Meng et al. 2010, Sestito et al. 2011).
Where:
  IL22:p-Y251,p-Y301-IL22RA1:p-JAK1:PTPN11:IL10RB:p-TYK2:p-Y705-STAT3 = complex of IL22:p-Y251,p-Y301-IL22RA1:p-JAK1:PTPN11:IL10RB:p-TYK2, p-Y705-STAT3(1-770)
References, PMID: 20671117, 26649819, 12087100, 19632985, 14764663, 21098725
Next: step 30

Step 30. STAT3 dissociates from the IL22 receptor complex
Inputs: IL22:p-Y251,p-Y301-IL22RA1:p-JAK1:PTPN11:IL10RB:p-TYK2:p-Y705-STAT3 [plasma membrane]
Outputs: IL22:p-Y251,p-Y301-IL22RA1:p-JAK1:PTPN11:IL10RB:p-TYK2 [plasma membrane] + p-Y705-STAT3(1-770) [cytosol]
Phosphorylated Signal transducer and activator of transcription 3 (STAT3) dissociates from the Interleukin-22 (IL22) receptor complex, which consists of IL22, phosphorylated Interleukin-22 receptor subunit alpha 1 (IL22RA1), phosphorylated Tyrosine-protein kinase JAK1 (JAK1), Interleukin-10 receptor subunit beta (IL10RB), phosphorylated Non-receptor tyrosine protein-kinase TYK2 (TYK2) and Tyrosine protein phosphatase non receptor type 11 (PTPN11 or SHP2) and STAT3. This is a black-box event because dissociation is inferred from other interleukin signaling cascades e.g. Interleukin-10 (Niemand et al. 2003, Braum et al. 2013, Xiong et al. 2014, Sheikh et al. 2006) where dissociation occurs before STAT dimerization and translocation to the nucleus.
References, PMID: 12626585, 24743778, 15919823, 7512451, 23875025, 14764663
Next: step 31

Step 31. p-Y705-STAT3 dimerizes
Inputs: 2 p-Y705-STAT3(1-770)
Outputs: 2x(p-Y705-STAT3)
Location: cytosol
Phosphorylated Signal transducer and activator of transcription 3 (STAT3) dimerizes after dissociating from the interleukin-19 (IL19) receptor complex (Akira et al. 1994) or Interleukin-22 (IL22) receptor complex (Lagos-Quintana et al. 2003, Sestito et al. 2011).
According to the classical model, phosphorylated Signal transducer and activator of transcription (STAT) monomers associate in an active dimer form, which is stabilized by the reciprocal interactions between a phosphorylated tyrosine residue of one and the SH2 domain of the other monomer (Shuai et al. 1994). These dimers then translocate to the nucleus (Akira et al. 1994). Recently an increasing number of studies have demonstrated the existence of STAT dimers in unstimulated cell states and the capability of STATs to exert biological functions independently of phosphorylation (Braunstein et al. 2003, Li et al. 2008, Santos & Costas-Pereira 2011). As phosphorylation of STATs is not unequivocally required for its subsequent translocation to the nucleus, this event is shown as an uncertain process.
Where:
  2x(p-Y705-STAT3) = complex of 2 p-Y705-STAT3(1-770)
References, PMID: 12554859, 12832402, 7512451, 18848449, 21447371, 7510216, 21098725
Follows, from another pathway: p-Y705-STAT3 dissociates from IL6 receptor (in Activation of STAT3 by cadherin engagement); p-Y705-STAT3 dissociates from IL10 dimer:2xp-Y-IL10RA:p-Y-JAK1:2xIL10RB:p-Y-TYK2:p-Y705-STAT3 (in Interleukin-10 signaling)
Next: step 32

Step 32. p-Y705-STAT3 dimer translocates from cytosol to nucleoplasm
Inputs: 2x(p-Y705-STAT3) [cytosol]
Outputs: 2x(p-Y705-STAT3) [nucleoplasm]
The classical model of JAK-STAT signaling suggests that phosphorylated Signal transducer and activator of transcription 3 (STAT3) translocates to the nucleus (Akira et al. 1994) where it binds DNA to mediate the effects of Interleukin-10 (IL10) on expression of cytokines, soluble mediators and cell surface molecules by cells of myeloid origin, with important consequences for their ability to activate and sustain immune and inflammatory responses. STAT3 is able to shuttle freely between the cytoplasm and the nucleus, independent of tyrosine phosphorylation (Liu et al. 2005, Li 2008, Reich 2013). Binding of unphosphorylated STAT3 to DNA has been reported (Nkansah et al. 2013). As it is not clear what triggers nuclear accumulation of STAT3 in response to IL10 this event is shown as an uncertain process.
References, PMID: 12554859, 15919823, 7512451, 18848449, 23434585, 24470978
Leads on, in another pathway, to: IL10 positively regulates extracellular inflammatory mediators (in Interleukin-10 signaling); IL10 negatively regulates plasma membrane-associated inflammatory mediators (in Interleukin-10 signaling); STAT3 dimer binding to CD274 gene (in Regulation of PD-L1(CD274) transcription); IL10 negatively regulates extracellular inflammatory mediators (in Interleukin-10 signaling); IL10 positively regulates plasma membrane-associated inflammatory mediators (in Interleukin-10 signaling)

Step 33. IL26:IL20RA complex binds IL10RB
Inputs: IL26:IL20RA:JAK1 + IL10RB:TYK2
Outputs: IL26:IL20RA:JAK1:IL10RB:TYK2
Location: plasma membrane
The interaction of Interleukin-26 (IL26) with Interleukin-20 receptor subunit alpha (IL20RA) induces conformational changes that allow it to bind Interleukin-10 receptor subunit beta (IL10RB) (Yoon et al. 2006, 2010), which is pre associated with Non-receptor tyrosine-protein kinase TYK2 (TYK2) (another citation).
Where:
  IL26:IL20RA:JAK1:IL10RB:TYK2 = complex of IL26:IL20RA:JAK1, IL10RB:TYK2
References, PMID: 20462497, 16982608, 14764663
Next: step 34

Step 34. IL26:IL20RA:JAK1:IL10RB:TYK2 phosphorylates JAK1, TYK2
Inputs: IL26:IL20RA:JAK1:IL10RB:TYK2 [plasma membrane] + 2 ATP [cytosol]
Outputs: IL26:IL10RB:p-TYK2:IL20RA:p-JAK1 [plasma membrane] + 2 ADP [cytosol]
Catalysed by: IL26:IL20RA:JAK1:IL10RB:TYK2 [plasma membrane], transmembrane receptor protein tyrosine kinase activity (EC 2.7.10.1)
Tyrosine-protein kinase JAK1 (JAK1) and Non-receptor tyrosine-protein kinase TYK2 (TYK2) are believed to be phosphorylated after Interleukin-26 (IL26) ligand/receptor interaction. The Interleukin-10 receptor subunit beta (IL10RB) component of the IL26 receptor is also a component of the IL10 receptor, where it associates with TYK2 (Finbloom & Winestock 1995). The Interleukin-20 receptor subunit alpha (IL20RA) component of the IL26 receptor, like the Interleukin-10 receptor subunit alpha (IL10RA) subunit of the IL10 receptor, is a type II cytokine receptor, suggested by homology with IL10RA to be capable of binding JAK1 (Ferrao et al. 2016). Structural models of the IL10 receptor suggest that the space between the two receptor subunits is occupied by JAK1 and TYK2 (Yoon et al. 2006, 2010). Taken together, these observations suggest that IL26 receptor signaling involves JAK1 and TYK2 activation.
Where:
  IL26:IL10RB:p-TYK2:IL20RA:p-JAK1 = complex of IL10RB:p-TYK2, IL26, IL20RA:p-Y1034,Y1035-JAK1
References, PMID: 20462497, 16982608, 7543512, 14764663, 27133025
Next: step 35

Step 35. IL26:IL10RB:p-TYK2:IL20RA:p-JAK1 binds STAT1, STAT3
Inputs: IL26:IL10RB:p-TYK2:IL20RA:p-JAK1 [plasma membrane] + STAT1, STAT3 [cytosol]
Outputs: IL26:IL10RB:p-TYK2:IL20RA:p-JAK1:STAT1,STAT3 [plasma membrane]
Signal transducer and activator of transcription 1 alpha/beta (STAT1) or Signal transducer and activator of transcription 3 (STAT3) are believed to bind the Interleukin-26 (IL26) receptor complex, which consists of IL26, Interleukin-10 receptor subunit beta (IL10RB), phosphorylated Non-receptor tyrosine-protein kinase TYK2 (TYK2), Interleukin-20 receptor subunit alpha (IL20RA) and phosphorylated Tyrosine-protein kinase JAK1 (JAK1) (Sheikh et al. 2004).
This is a black box event since there is no direct evidence that STAT1 or STAT3 bind to the receptor complex before being phosphorylated but this can be inferred from the signaling mechanism of other related interleukin receptors such as IL10 (Weber-Nordt et al. 1996, Braum et al. 2013). JAK1 association can also be inferred from the presence of a JAK1 binding domain in IL20RA that has been demonstrated to be a JAK1 binding site in several related interleukin receptors including IL22RA1 and IL10RA (Ferrao et al. 2016).
Where:
  IL26:IL10RB:p-TYK2:IL20RA:p-JAK1:STAT1,STAT3 = complex of IL26:IL10RB:p-TYK2:IL20RA:p-JAK1, STAT1, STAT3
References, PMID: 8910398, 23875025, 14764663, 27133025
Next: step 36

Step 36. STAT1,STAT3 are phosphorylated by IL26:IL10RB:p-TYK2:IL20RA:p-JAK1:STAT1
Inputs: IL26:IL10RB:p-TYK2:IL20RA:p-JAK1:STAT1,STAT3 [plasma membrane] + 2 ATP [cytosol]
Outputs: IL26:IL10RB:p-TYK2:IL20RA:p-JAK1:p-STAT1, p-STAT3 [plasma membrane] + 2 ADP [cytosol]
Catalysed by: IL26:IL10RB:p-TYK2:IL20RA:p-JAK1:STAT1,STAT3 [plasma membrane], transmembrane receptor protein tyrosine kinase activity (EC 2.7.10.1)
Signal transducer and activator of transcription 1 alpha/beta (STAT1) or Signal transducer and activator of transcription 3 (STAT3) are believed to be phosphorylated by the Interleukin 26 (IL26) receptor complex,which consists of IL26, Interleukin-10 receptor subunit beta (IL10RB), phosphorylated Non-receptor tyrosine-protein kinase TYK2 (TYK2), Interleukin-20 receptor subunit alpha (IL20RA), phosphorylated Tyrosine-protein kinase JAK1 (JAK1) (Sheikh et al. 2004), STAT1 and STAT3.
This is a black box event since there is no direct evidence that STAT1 or STAT3 bind the receptor complex before being phosphorylated, but this can be inferred from the signaling mechanism of other related interleukin receptors such as IL10 (Weber-Nordt et al. 1996, Braum et al. 2013).
Where:
  IL26:IL10RB:p-TYK2:IL20RA:p-JAK1:p-STAT1, p-STAT3 = complex of IL26:IL10RB:p-TYK2:IL20RA:p-JAK1, p-STAT1, p-STAT3
References, PMID: 8910398, 23875025, 14764663
Next: step 37

Step 37. p-STAT1 and p-STAT3 dissociates from IL26:IL10RB:p-TYK2:IL20RA:p-JAK1
Inputs: IL26:IL10RB:p-TYK2:IL20RA:p-JAK1:p-STAT1, p-STAT3 [plasma membrane]
Outputs: IL26:IL10RB:p-TYK2:IL20RA:p-JAK1 [plasma membrane] + p-STAT1, p-STAT3 [cytosol]
Phosphorylated Signal transducer and activator of transcription 3 (STAT3) and Signal transducer and activator of transcription 1 alpha/beta (STAT1) are believed to dissociate from the Interleukin-26 (IL26) receptor complex. This is a black-box event because dissociation is inferred from other interleukin signaling cascades, e.g. Interleukin-10 (Niemand et al. 2003, Braum et al. 2013, Xiong et al. 2014, Sheikh et al. 2006) where dissociation occurs before dimerization and translocation to the nucleus.
References, PMID: 12626585, 24743778, 23875025, 14764663
Next: step 53, step 45

Step 38. JAK1 binds IFNLR1
Inputs: IFNLR1 [plasma membrane] + JAK1 [cytosol]
Outputs: IFNLR1:JAK1 [plasma membrane]
Tyrosine protein kinase JAK1 (JAK1) binds Interferon lambda receptor 1 (IFNLR1).
The Box1 of IFNLR1 binds to the F2 subdomain of the JAK1 FERM, in a cleft formed by helices F2 alpha2, F2 alpha3, and F2 alpha4 (Ferrao et al. 2017).
Where:
  IFNLR1:JAK1 = complex of IFNLR1, JAK1
References, PMID: 28458652
Next: step 47, step 39

Step 39. IFNL1 binds IL10RB:TYK2 and IFNLR1:JAK1
Inputs: IL10RB:TYK2 [plasma membrane] + IFNLR1:JAK1 [plasma membrane] + IFNL1 [extracellular region]
Outputs: IFNL1:IFNLR1:JAK1:IL10RB:TYK2 [plasma membrane]
Interferon lambda-1 (IFNL1) binds Interleukin-10 receptor subunit beta (IL10RB), which is associated with Non-receptor tyrosine-protein kinase TYK2 (TYK2), and Interferon lambda receptor-1 (IFNLR1), which is associated with Tyrosine-protein kinase JAK1 (JAK1). Interferon lambda-2 (IFNL2, IL28A), Interleukin-28B (IL28B, Interferon lambda-3) and Interferon lambda-1 (IFNL1, Interleukin-29) are related cytokines, collectively known as the type III interferons. They are distantly related to the type I interferons (IFNs) and are members of the class II cytokine family, which includes type I, II, and III interferons and the Interleukin-10 family (IL10, Interleukin-19 (IL19), Interleukin-20 (IL20), Interleukin-22 (IL22), Interleukin-24 (IL24), and Interleukin-26 (IL26)). They are encoded by genes that form a cluster on 19q13. Expression of all three IFNLs can be induced by viral infection. They share a heterodimeric class II cytokine receptor that consists of IFNLR1 and interleukin-10 receptor beta (IL10RB) (Kotenko et al. 2003, Sheppard et al. 2003). IL10RB is also part of the receptor complexes for IL10, IL22, IL24 and IL26. IFNL1, IFNL2 and IFNL3, like type I IFNs, can signal through ISRE regulatory sites and are likely to provide antiviral activity by the induction of at least a subset of IFN-stimulated genes (Dumoutier et al. 2004, Gad et al 2004, Sheppard et al. 2003).
Where:
  IFNL1:IFNLR1:JAK1:IL10RB:TYK2 = complex of IL10RB:TYK2, IFNLR1:JAK1, IFNL1
References, PMID: 23291588, 15166220, 12483210, 20712454, 12469119, 21716315
Next: step 40

Step 40. IFNL1:IFNLR1:JAK1:IL10RB:TYK2 phosphorylates JAK1,TYK2
Inputs: IFNL1:IFNLR1:JAK1:IL10RB:TYK2 [plasma membrane] + 2 ATP [cytosol]
Outputs: IFNL1:IFNLR1:p-JAK1:IL10RB:p-TYK2 [plasma membrane] + 2 ADP [cytosol]
Catalysed by: IFNL1:IFNLR1:JAK1:IL10RB:TYK2 [plasma membrane], transmembrane receptor protein tyrosine kinase activity (EC 2.7.10.1)
Tyrosine-protein kinase JAK1 (JAK1) and Non-receptor tyrosine-protein kinase TYK2 (TYK2) are phosphorylated after Interferon lambda-1 (IFNL1, IL29) interacts with its receptor complex, which consists of Interferon lambda receptor-1 (IFNLR1 (class II cytokine receptor)), JAK1, Interleukin-10 receptor beta (IL10RB) and TYK2 (Novak et al.2008, Dumoitier et al. 2004).This initiates a signaling cascade that involves Jak1 and Tyk2 dependent tyrosine phosphorylation of signal transducers and activators of transcription 1 (STAT1) and STAT2 proteins that interact with a third protein, the p48 DNA binding subunit, to form the IFN stimulated gene factor 3 complex (ISGF3).
This is a black box event since direct evidence for JAK1 and TYK2 binding after IFNL1 stimulation is lacking. However, this can be inferred from other cytokine signaling. In other cytokine ligand receptor cascades such as IFNalpha signaling, STAT activation occurs after phosphorylation by kinases associated with the receptor (Sheppard et al. 2003).
Where:
  IFNL1:IFNLR1:p-JAK1:IL10RB:p-TYK2 = complex of IL10RB:p-TYK2, IFNLR1:p-JAK1, IFNL1
  IFNLR1:p-JAK1 = complex of IFNLR1, p-JAK1 {phosphorylated residue}
References, PMID: 18830264, 15166220, 12469119
Next: step 41